prenylagaramide B, prenylagaramide C biosynthetic gene cluster from Planktothrix agardhii NIES-596 (MIBiG BGC0000479)

Organism: Planktothrix agardhii NIES-596 (NCBI taxon 443922)
Biosynthetic class: ribosomal, RiPP (RiPP type Lanthipeptide; precursor peptide pagE7, core QAYLGIPLP; precursor peptide pagE6, core INPYLYP)
Locus: HQ655154.1
Annotation: completeness complete, quality questionable.

Compounds
- prenylagaramide B: C49H68N8O10, 928.5058 Da; SMILES CC[C@H](C)[C@@H]1NC(=O)[C@@H]2CCCN2C(=O)[C@H](CC2=CC=C(O)C=C2)NC(=O)[C@H](CC(C)C)NC(=O)[C@H](CC2=CC=C(OCC=C(C)C)C=C2)NC(=O)[C@@H]2CCCN2C(=O)[C@H](CC(N)=O)NC1=O; database ids npatlas:NPA016379, pubchem:10629643
- prenylagaramide C: C52H80N10O11, 1020.6008 Da; SMILES O=C([C@H]([C@H](CC)C)NC(CNC([C@@H](NC([C@H](CC1=CC=C(OC/C=C(C)/C)C=C1)NC([C@H](C)NC([C@@H](NC([C@@H]2CCCN23)=O)CCC(N)=O)=O)=O)=O)CC(C)C)=O)=O)N4[C@H](C(N[C@@H](CC(C)C)C3=O)=O)CCC4

Genes, in cluster order
- pagC (AED99424.1; 65 aa, - strand): hypothetical protein
- pagB (AED99425.1; 69 aa, - strand): hypothetical protein
- pagA (AED99426.1; 655 aa, - strand): N-terminal cyanobactin protease. predicted role: biosynthetic; domains Peptidase_S8, cyanobactin_synth
- AED99427.1 (129 aa, - strand): conserved hypothetical protein
- AED99428.1 (192 aa, - strand): conserved hypothetical protein
- pagF (AED99429.1; 300 aa, - strand): putative prenyl transferase
- AED99430.1 (271 aa, + strand): transposase
- pagE7 (AED99431.1; 50 aa, - strand): prenylagaramide C precursor peptide. predicted role: biosynthetic; domains cyanobactin_precursor
- pagE6 (AED99432.1; 48 aa, - strand): prenylagaramide B precursor peptide. predicted role: biosynthetic; domains cyanobactin_precursor
- pagE5 (AED99433.1; 48 aa, - strand): cyanobactin precursor peptide. predicted role: biosynthetic; domains cyanobactin_precursor
- pagE4 (AED99434.1; 65 aa, - strand): cyanobactin precursor peptide. predicted role: biosynthetic; domains cyanobactin_precursor
- AED99435.1 (108 aa, + strand): conserved hypothetical protein
- AED99436.1 (85 aa, + strand): conserved hypothetical protein
- AED99437.1 (75 aa, + strand): conserved hypothetical protein
- AED99438.1 (91 aa, + strand): conserved hypothetical protein
- pagE3 (AED99439.1; 28 aa, - strand): cyanobactin precursor peptide. predicted role: biosynthetic; domains cyanobactin_precursor
- AED99440.1 (77 aa, - strand): conserved hypothetical protein
- AED99441.1 (95 aa, - strand): conserved hypothetical protein
- AED99442.1 (94 aa, + strand): transposase
- pagE2 (AED99443.1; 78 aa, - strand): cyanobactin precursor peptide. predicted role: biosynthetic; domains cyanobactin_precursor
- AED99444.1 (194 aa, + strand): conserved hypothetical protein
- pagE1 (AED99445.1; 51 aa, - strand): cyanobactin precursor peptide. predicted role: biosynthetic; domains cyanobactin_precursor
- pagG (AED99446.1; 690 aa, + strand): C-terminal cyanobactin protease/macrocyclase. predicted role: biosynthetic; domains Peptidase_S8, cyanobactin_synth

References: PMID 21513887